Pathway: trehalose biosynthesis
Organism: Citrobacter koseri (strain ATCC BAA-895 / CDC 4225-83 / SGSC4696)

Class: Glycan biosynthesis

Member: Trehalose-6-phosphate synthase, gene otsA (CKO_01054), UniProt A8AFD4, EC 2.4.1.15
  D-glucose 6-phosphate + UDP-alpha-D-glucose = alpha,alpha-trehalose 6-phosphate + UDP + H(+) [RHEA:18889]
  Evidence for the pathway: by similarity
